vascular endothelial growth factor
Organism: Homo sapiens
Source: HGNC, functional category of intercellular communication
Parent category: ligand

Members (5):
- PGF, VEGFA, VEGFB, VEGFC, VEGFD